# ITGAV-ITGB3-ADAM23 complex

Organism: Homo sapiens
Source: CORUM
Purification: affinity chromatography technology
Reference: PMID 10749942

ADAM 23, through its disintegrin-like domain, may function as an adhesion molecule involved in alpha(v)beta3-mediated cell interactions occurring in normal and pathological processes, including progression of malignant tumors from neural origin.

Subunits (3):
- ITGAV (integrin subunit alpha V): Integrin alpha-V
- ADAM23 (ADAM metallopeptidase domain 23): Disintegrin and metalloproteinase domain-containing protein 23
- ITGB3 (integrin subunit beta 3): Integrin beta-3

Synonyms: integrin complex
Functions: protein binding; cell adhesion
